Ortholog: wings apart-like protein
KEGG ortholog K25163
Symbol: WAPL

Pathways:
Cell cycle (map04110)

Functional classification:
KEGG Orthology (KO) > Brite Hierarchies > Protein families: genetic information processing > Chromosome and associated proteins
Chromosome and associated proteins > Eukaryotic type > Meiosis-specific proteins > Cohesin complex and associated proteins

Genes in model organisms:
Homo sapiens (human): WAPL
Mus musculus (house mouse): Wapl
Drosophila melanogaster (fruit fly): wapl
Caenorhabditis elegans (nematode): wapl-1
Arabidopsis thaliana (thale cress): AT1G11060
Rattus norvegicus (rat): Wapl
Danio rerio (zebrafish): waplb, wapla
Oryza sativa japonica (Japanese rice): 4349005

References:
Oikawa K et al. Expression of a novel human gene, human wings apart-like (hWAPL), is associated with cervical carcinogenesis and tumor progression. Cancer Res 64:3545-9 (2004) doi:10.1158/0008-5472.CAN-03-3822
Verni F et al. Genetic and molecular analysis of wings apart-like (wapl), a gene controlling heterochromatin organization in Drosophila melanogaster. Genetics 154:1693-710 (2000)
